Possible Homo sapiens genes, matched automatically to the figure's text: DIP, HBEGF, FURIN, SRR, DLL3, MIB2, TGFA, NUMB, LNX2, NUMBL, MPDZ, GRB2, CAT, SMURF2, DAB2, HDAC2, HRAS, SMAD4, SMAD2, CTNNB1, SMAD3, PTEN, SKP2, HEY, HEYL, MAP2, RICTOR, HES7, VEGFA, CUL1, RBX1, ETFA, E2F1, ATF2, PTCRA, PCNA, DEK, CD44, ADAM17, FZD8, DLL1, MAP3K1, EPAS1, FZD1, SFRP2

Caption: A. The Notch signaling network. Genes with ≥2-fold increased 5hmC and ≥1.2-fold increased expression in OA are marked with a red dot.B. A list of genes in the Notch signaling network that have ≥2-fold increased 5hmC and ≥1.2-fold increased expression in OA chondrocytes when compared to normal chondrocytes.
Paper: Genome-wide mapping of DNA hydroxymethylation in osteoarthritic chondrocytes. Sarah E. B. Taylor, et al. Arthritis Rheumatol. ;67(8):2129-2140. PMC4519426, F5
Pathway figure: Genome-wide mapping of DNA hydroxymethylation in osteoarthritic chondrocytes
